# StAR related lipid transfer domain containing
Organism: Homo sapiens
Source: HGNC, mainclass

Members (15):
1. ACOT11, ACOT12, CERT1, DLC1, PCTP, STAR, STARD10, STARD13, STARD3, STARD4, STARD5, STARD6, STARD7, STARD8, STARD9